DTX1 (Homo sapiens): relations recorded in Comparative Toxicogenomics Database
Pathway Commons computed the links between genes from records about chemicals. Many just mean that two genes share a chemical or a treatment in the cited papers.

DTX1 has its expression controlled by NOG [PMID 27188386].
DTX1 is affected by 4,4'-sulfonyldiphenol [PMID 27685785]; Aflatoxin B2 alpha [PMID 30157460]; CGP 52608 [PMID 28238834]; N(alpha)-methyl-L-tryptophan [PMID 31054353]; S-(1,2-dichlorovinyl)-L-cysteine [PMID 35811015]; aldehyde [PMID 25014914]; all-trans-retinoic acid [PMID 22906706]; benzo[a]pyrene [PMID 27901495]; bis(2-ethylhexyl) phthalate [PMID 31163220]; bisphenol A [PMID 27685785, 30816183, 31601247, 32156529, 34947998]; butanal [PMID 26079696]; cadmium dichloride [PMID 21457566, 23741332]; dorsomorphin [PMID 27188386]; ethylparaben [PMID 37690743]; fulvestrant [PMID 31601247]; lipopolysaccharide [PMID 35811015]; methylmercury chloride [PMID 28001369]; paraquat [PMID 24053911]; pentanal [PMID 26079696]; phenylmercury acetate [PMID 26272509, 27188386]; propanal [PMID 26079696]; triclosan [PMID 30510588]; valproic acid [PMID 17292431, 25979313].
DTX1 is in a complex with RORA.